SBML model, repository sybila/biodivine-boolean-models: Nsp9 protein (part 1 of 2)

Organism: Homo sapiens


Species
- Fibrillincomp_complex: symbol csa17; levels 0-1
- Nuclear Pore comp_complex: symbol csa21; levels 0-1
- MIBcomp_complex: symbol csa50; levels 0-1
- COPS_complex_nucleus: symbol csa41; levels 0-1
- lipidcomp_complex: symbol csa74; levels 0-1
- SAdComp_complex: symbol csa53; levels 0-1
- Nuclear Pore_complex: symbol csa10; levels 0-1
- EXOCcomp_complex: symbol csa105; levels 0-1
- gtf2f2comp_complex: symbol csa16; levels 0-1
- EDN1-homo_complex_cytoplasm: symbol csa45; levels 0-1
- mibcomp_complex: symbol csa28; levels 0-1
- EDN1-homo_complex_default_compartment: symbol csa38; levels 0-1
- znfcomp_complex: symbol csa27; levels 0-1
- Nsp7812_complex_cytoplasm: symbol csa63; levels 0-1
- Nsp7812_complex_cytoplasm: symbol csa64; levels 0-1
- nup1_complex: symbol csa30; levels 0-1
- nup2_complex: symbol csa31; levels 0-1
- EDN1-homo_complex_nucleus: symbol csa37; levels 0-1
- NEKs_complex: symbol csa34; levels 0-1
- gtfrnapoly_complex: symbol csa13; levels 0-1
- EDN1-homo_complex_ER: symbol csa44; levels 0-1
- EDN1-homo_complex_nucleus: symbol csa36; levels 0-1
- eifcomp_complex: symbol csa25; levels 0-1
- COPS_complex_nucleus: symbol csa40; levels 0-1
- EDN1-homo_complex_nucleus: symbol csa42; levels 0-1
- EDN1-homo_complex_nucleus: symbol csa43; levels 0-1
- EDN1-homo_complex_ER: symbol csa39; levels 0-1
- TAT-HIV_complex: symbol csa33; levels 0-1
- dcafcomp_complex: symbol csa26; levels 0-1
- SPARTcomp_complex: symbol csa46; levels 0-1
- pathogen_complex: symbol csa85; levels 0-1
- HCTcomp_complex: symbol csa79; levels 0-1
- FOCADcomp_complex: symbol csa104; levels 0-1
- spartcomp_complex: symbol csa24; levels 0-1
- RNArecognition_complex: symbol csa84; levels 0-1
- mat2bcomp_complex: symbol csa15; levels 0-1
- SAdComp2_complex: symbol csa55; levels 0-1
- PTGScomp_complex: symbol csa54; levels 0-1
- RHOA7comp_complex: symbol csa100; levels 0-1
- MAT_complex: symbol csa47; levels 0-1
- NEC1_complex: symbol csa49; levels 0-1
- AIFMFlaComp_complex: symbol csa58; levels 0-1
- EDNRASitaComp_complex: symbol csa59; levels 0-1
- EDNRAmbComp_complex: symbol csa60; levels 0-1
- EDNRAcetComp_complex: symbol csa62; levels 0-1
- EDNRMacComp_complex: symbol csa61; levels 0-1
- SPcomp_complex: symbol csa109; levels 0-1
- MYCBPcomp_complex: symbol csa73; levels 0-1
- SBNOcomp_complex: symbol csa65; levels 0-1
- s389_complex: symbol csa66; levels 0-1
- ADPcomp_complex: symbol csa67; levels 0-1
- dcafznf_complex: symbol csa29; levels 0-1
- RBMcomp_complex: symbol csa70; levels 0-1
- ZNFcomp_complex: symbol csa68; levels 0-1
- LARPcomp_complex: symbol csa71; levels 0-1
- SRP54comp_complex: symbol csa117; levels 0-1
- ZC3H7Acomp_complex: symbol csa72; levels 0-1
- NECINsComp_complex: symbol csa56; levels 0-1
- SCARB1_complex: symbol csa75; levels 0-1
- CA12comp_complex: symbol csa76; levels 0-1
- ZonisamideComp_complex: symbol csa77; levels 0-1
- EAcomp_complex: symbol csa78; levels 0-1
- HFTcomp_complex: symbol csa80; levels 0-1
- BZcomp_complex: symbol csa81; levels 0-1
- AP2A2comp_complex: symbol csa122; levels 0-1
- Fibrillin_complex_default_compartment: symbol csa51; levels 0-1
- RofecoxibComp_complex: symbol csa52; levels 0-1
- NspComp_complex: symbol csa12; levels 0-1
- NECENVComp_complex: symbol csa57; levels 0-1
- NADHcomp_complex: symbol csa87; levels 0-1
- CYB5R3comp_complex: symbol csa86; levels 0-1
- FADcomp_complex: symbol csa88; levels 0-1
- COMT_complex: symbol csa91; levels 0-1
- GDPcomp_complex: symbol csa90; levels 0-1
- RALAcomp_complex: symbol csa89; levels 0-1
- TCcomp_complex: symbol csa92; levels 0-1
- NCcomp_complex: symbol csa93; levels 0-1
- DCcomp_complex: symbol csa94; levels 0-1
- ACcomp_complex: symbol csa95; levels 0-1
- DNCcomp_complex: symbol csa96; levels 0-1
- MCcomp_complex: symbol csa97; levels 0-1
- RAB7comp_complex: symbol csa98; levels 0-1
- RGcomp_complex_cytoplasm: symbol csa99; levels 0-1
- SScomp_complex: symbol csa128; levels 0-1
- RGcomp_complex_cytoplasm: symbol csa101; levels 0-1
- nek9comp_complex: symbol csa18; levels 0-1
- MPHOSPHcomp_complex: symbol csa102; levels 0-1
- ACSLcomp_complex: symbol csa82; levels 0-1
- IMercomp_complex: symbol csa125; levels 0-1
- MRPScomp_complex: symbol csa106; levels 0-1
- IRcomp_complex: symbol csa126; levels 0-1
- LOXcomp_complex: symbol csa48; levels 0-1
- SEPSECScomp_complex: symbol csa108; levels 0-1
- NOL10comp_complex: symbol csa110; levels 0-1
- SRP72comp_complex: symbol csa111; levels 0-1
- NLcomp_complex: symbol csa113; levels 0-1
- SIRT5comp_complex: symbol csa127; levels 0-1
- AATFcomp_complex: symbol csa107; levels 0-1
- INPDH2comp_complex: symbol csa123; levels 0-1
- DDX10comp_complex: symbol csa116; levels 0-1
- TCFcomp_complex: symbol csa69; levels 0-1
- Fibrillin_complex_default_compartment: symbol csa8; levels 0-1; fixed
- ERGIC1comp_complex: symbol csa119; levels 0-1
- GFERcomp_complex: symbol csa120; levels 0-1
- FGCOMP_complex: symbol csa121; levels 0-1
- AP2M1comp_complex: symbol csa118; levels 0-1
- IMcomp_complex: symbol csa124; levels 0-1
- NGDNcomp_complex: symbol csa114; levels 0-1
- CCDCcomp_complex: symbol csa103; levels 0-1
- MEPCEcomp_complex: symbol csa115; levels 0-1
- homodimer_complex: symbol csa83; levels 0-1
- NARS2comp_complex: symbol csa112; levels 0-1
- ZNF250comp_complex: symbol csa129; levels 0-1
- PEG10comp_complex: symbol csa130; levels 0-1
- Nsp9_cytoplasm: symbol a7c94; levels 0-1; fixed; UniProt P0DTD1 rep
- MAT2B: symbol sa962; levels 0-1; fixed; UniProt Q9NZL9 MAT2B
- ZNF503: symbol sa964; levels 0-1; fixed; UniProt Q96F45 ZNF503
- SPART: symbol sa970; levels 0-1; fixed; UniProt Q8N0X7 SPART
- MIB1: symbol sa977; levels 0-1; fixed; UniProt Q86YT6 MIB1
- NEK9: symbol sa979; levels 0-1; fixed; UniProt Q8TD19 NEK9
- GTF2F2: symbol sa981; levels 0-1; fixed; UniProt P13984 GTF2F2
- DCAF7: symbol sa983; levels 0-1; fixed; UniProt P61962 DCAF7
- EIF4H: symbol sa985; levels 0-1; fixed; UniProt Q15056 EIF4H
- POLR2A: symbol sa1000; levels 0-1; fixed; UniProt P30876 POLR2B
- EDN1_nucleus: symbol sa1003; levels 0-1; UniProt P05305 EDN1
- EDN1_rna: symbol sa1006; levels 0-1; GeneID 1906
- NUP62: symbol sa1042; levels 0-1; fixed; UniProt P37198 NUP62
- NUP54: symbol sa1043; levels 0-1; fixed; UniProt Q7Z3B4 NUP54
- NUP58: symbol sa1044; levels 0-1; fixed; UniProt Q9BVL2 NUP58
- NUP214: symbol sa1045; levels 0-1; fixed; UniProt P35658 NUP214
- NUP88: symbol sa1046; levels 0-1; fixed; UniProt Q99567 NUP88
- POLR2B: symbol sa1055; levels 0-1; fixed; UniProt P30876 POLR2B
- POLR2E: symbol sa1056; levels 0-1; fixed; UniProt P19388 POLR2E
- POLR2G: symbol sa1057; levels 0-1; fixed; UniProt P62487 POLR2G
- GTF2B: symbol sa1058; levels 0-1; fixed; UniProt Q00403 GTF2B
- TAT: symbol sa1063; levels 0-1; fixed; UniProt A6MI22
- NEK6: symbol sa1066; levels 0-1; fixed; UniProt Q9HC98 NEK6
- NEK7: symbol sa1067; levels 0-1; fixed; UniProt Q8TDX7 NEK7
- AIFM1: symbol sa1071; levels 0-1; fixed; UniProt O95831 AIFM1
- EDN1_nucleus: symbol sa1074; levels 0-1; UniProt P05305 EDN1
- BAG6: symbol sa1077; levels 0-1; fixed; UniProt P46379 BAG6
- Vpr: symbol sa1085; levels 0-1; fixed; UniProt I2A5W5
- COPS6: symbol sa1086; levels 0-1; fixed; UniProt Q7L5N1 COPS6
- COPS5: symbol sa1087; levels 0-1; fixed; UniProt Q92905 COPS5
- COPS7A: symbol sa1088; levels 0-1; fixed; UniProt Q9UBW8 COPS7A
- COPS4: symbol sa1089; levels 0-1; fixed; UniProt Q9UBW8 COPS7A
- COPS2: symbol sa1090; levels 0-1; fixed; UniProt P61201 COPS2
- COPS8: symbol sa1091; levels 0-1; fixed; UniProt Q99627 COPS8
- UBQLN4: symbol sa1108; levels 0-1; fixed; UniProt Q9NRR5 UBQLN4
- EDNRA: symbol sa1116; levels 0-1; fixed; UniProt P25101 EDNRA
- Nsp8: symbol sa997; levels 0-1; fixed; UniProt P0DTD1 rep
- MAT2A: symbol sa1122; levels 0-1; fixed; UniProt P31153 MAT2A
- MAT1A: symbol sa1123; levels 0-1; fixed; UniProt Q00266 MAT1A
- LOXL1: symbol sa1127; levels 0-1; fixed; UniProt Q08397 LOXL1
- PCSK1: symbol sa1132; levels 0-1; fixed
- DLL1: symbol sa1135; levels 0-1; fixed; UniProt O00548 DLL1
- FBLN5: symbol sa1138; levels 0-1; fixed
- ELN: symbol sa1139; levels 0-1; fixed; UniProt P15502 ELN
- Rofecoxib_drug_default_compartment: symbol sa1143; levels 0-1; fixed; PubChem 5090
- S-Adenosylmethionine_drug: symbol sa1146; levels 0-1; fixed; PubChem 34755
- PTGS2: symbol sa1153; levels 0-1; fixed
- Rofecoxib_drug_default_compartment: symbol sa1154; levels 0-1; fixed; PubChem 5090
- Insulin: symbol sa1160; levels 0-1; fixed; UniProt P01308 INS
- ENV: symbol sa1163; levels 0-1; fixed; UniProt A0A517FIL8
- Flavin adenine dinucleotide_drug: symbol sa1166; levels 0-1; fixed; PubChem 643975
- Sitaxentan_drug: symbol sa1169; levels 0-1; fixed; PubChem 643975
- Ambrisentan_drug: symbol sa1172; levels 0-1; fixed; PubChem 6918493
- Macitentan_drug: symbol sa1177; levels 0-1; fixed; PubChem 16004692
- Acetylsalicylic acid_drug: symbol sa1180; levels 0-1; fixed; PubChem 2244
- Nsp7_cytoplasm: symbol sa1183; levels 0-1; fixed; UniProt P0DTD1 rep
- Nsp12: symbol sa1184; levels 0-1; fixed; UniProt P0DTD1 rep
- remdesivir _drug: symbol sa1188; levels 0-1; fixed; PubChem 121304016
- RdRpassembled_rna: symbol sa1189; levels 0-1; fixed; GeneID 8673700
- virus_replication_phenotype: symbol sa1194; levels 0-1
- SBNO1: symbol sa1195; levels 0-1; fixed; UniProt A3KN83 SBNO1
- BCKDK: symbol sa1198; levels 0-1; fixed; UniProt O14874 BCKDK
- ADP_simple_molecule: symbol sa1201; levels 0-1; fixed; PubChem 6022
- ZNF318: symbol sa1204; levels 0-1; fixed; UniProt Q5VUA4 ZNF318
- TCF12: symbol sa1207; levels 0-1; fixed; UniProt Q99081 TCF12
- RBM41: symbol sa1210; levels 0-1; fixed; UniProt Q96IZ5 RBM41
- LARP4B : symbol sa1213; levels 0-1; fixed; UniProt Q92615 LARP4B
- ZC3H7A : symbol sa1216; levels 0-1; fixed; UniProt Q8IWR0 ZC3H7A
- MYCBP2: symbol sa1219; levels 0-1; fixed; UniProt O75592 MYCBP2
- Phosphatidyl serine_simple_molecule: symbol sa1222; levels 0-1; fixed; PubChem 6323481
- SCARB1: symbol sa1225; levels 0-1; fixed; UniProt Q8WTV0 SCARB1
- CA12: symbol sa1228; levels 0-1; fixed; UniProt O43570 CA12
- Zonisamide_drug: symbol sa1231; levels 0-1; fixed
- Ellagic Acid_drug: symbol sa1234; levels 0-1; fixed; PubChem 5281855
- Hydrochlorothiazide_drug: symbol sa1237; levels 0-1; fixed; PubChem 3639
- Hydroflumethiazide_drug: symbol sa1241; levels 0-1; fixed; PubChem 70876165
- Benzthiazide_drug: symbol sa1244; levels 0-1; fixed; PubChem 2343
- ACSL3: symbol sa1247; levels 0-1; fixed
- ssRNAoligo_rna: symbol sa1253; levels 0-1; fixed
- Nsp10_cytoplasm: symbol sa1257; levels 0-1; fixed; UniProt P0DTD1 rep
- CYB5R3: symbol sa1260; levels 0-1; fixed; UniProt P00387 CYB5R3
- NADH_simple_molecule: symbol sa1264; levels 0-1; fixed; PubChem 439153
- FAD_simple_molecule_Mitochondrion: symbol sa1269; levels 0-1; fixed; PubChem 643975
- RALA: symbol sa1270; levels 0-1; fixed; UniProt P11233 RALA
- GDP_simple_molecule: symbol sa1274; levels 0-1; fixed; PubChem 135398619
- COMT: symbol sa1277; levels 0-1; fixed; UniProt P21964 COMT
- Neutrophil_activation_phenotype: symbol sa1278; levels 0-1
- Tolcapone_drug: symbol sa1281; levels 0-1; fixed; PubChem 4659569
- Entacapone_drug: symbol sa1284; levels 0-1; fixed; PubChem 5281081
- 3,5-Dinitrocatechol_drug: symbol sa1287; levels 0-1; fixed; PubChem 3870203
- Ademetionine_drug: symbol sa1290; levels 0-1; fixed; PubChem 34755
- (3,4-DIHYDROXY-2-NITROPHENYL)(PHENYL)METHANONE_drug: symbol sa1293; levels 0-1; fixed; PubChem 6914595
- 2-Methoxyestradiol_drug: symbol sa1296; levels 0-1; fixed; PubChem 66414
- RAB7A: symbol sa1300; levels 0-1; fixed; UniProt P51149 RAB7A
- RHOA: symbol sa1305; levels 0-1; fixed; UniProt P61586 RHOA
- MPHOSPH10: symbol sa1312; levels 0-1; fixed; UniProt O00566 MPHOSPH10
- CCDC86: symbol sa1315; levels 0-1; fixed; UniProt Q9H6F5 CCDC86
- FOCAD: symbol sa1318; levels 0-1; fixed; UniProt Q5VW36 FOCAD
- EXOSC2: symbol sa1322; levels 0-1; fixed; UniProt Q13868 EXOSC2
- MRPS5: symbol sa1325; levels 0-1; fixed
- MRPS2: symbol sa1328; levels 0-1; fixed; UniProt Q9Y399 MRPS2
- AATF: symbol sa1330; levels 0-1; fixed; UniProt Q9NY61 AATF
- EXOSC3: symbol sa1333; levels 0-1; fixed; UniProt Q9NQT5 EXOSC3
- EXOSC5: symbol sa1335; levels 0-1; fixed; UniProt Q9NQT4 EXOSC5
- SEPSECS: symbol sa1337; levels 0-1; fixed; UniProt Q9HD40 SEPSECS
- Pyridoxal phosphate_simple_molecule: symbol sa1340; levels 0-1; fixed; PubChem 1051
- NOL10: symbol sa1343; levels 0-1; fixed; UniProt Q9BSC4 NOL10
- SRP72: symbol sa1346; levels 0-1; fixed; UniProt O76094 SRP72
- NARS2: symbol sa1349; levels 0-1; fixed; UniProt Q96I59 NARS2
- L-Asparagine_simple_molecule: symbol sa1353; levels 0-1; fixed; PubChem 6267
- EXOSC8: symbol sa1356; levels 0-1; fixed; UniProt Q96B26 EXOSC8
- NGDN: symbol sa1358; levels 0-1; fixed; UniProt Q8NEJ9 NGDN
- MEPCE: symbol sa1361; levels 0-1; fixed; UniProt Q7L2J0 MEPCE
- LARP7: symbol sa1364; levels 0-1; fixed; UniProt Q4G0J3 LARP7
- DDX10: symbol sa1366; levels 0-1; fixed; UniProt Q13206 DDX10
- SRP54: symbol sa1369; levels 0-1; fixed; UniProt P61011 SRP54
- SRP19: symbol sa1372; levels 0-1; fixed; UniProt P09132 SRP19
- Nsp16: symbol sa1374; levels 0-1; fixed; UniProt P0C6X7 rep
- NEMF: symbol sa1376; levels 0-1; fixed; UniProt O60524 NEMF
- Nsp14_cytoplasm: symbol sa1378; levels 0-1; fixed; UniProt P0C6X7 rep
- AP2M1: symbol sa1380; levels 0-1; fixed; UniProt Q96CW1 AP2M1
- ERGIC1: symbol sa1383; levels 0-1; fixed; UniProt Q969X5 ERGIC1
- GFER: symbol sa1386; levels 0-1; fixed; UniProt P55789 GFER
- FAD_simple_molecule_Mitochondrion: symbol sa1389; levels 0-1; fixed; PubChem 643975
- AP2A2: symbol sa1392; levels 0-1; fixed; UniProt O94973 AP2A2
- IMPDH2: symbol sa1395; levels 0-1; fixed; UniProt P12268 IMPDH2
- Mycophenolic acid_drug: symbol sa1398; levels 0-1; PubChem 446541
- Mycophenolate mofetil_drug: symbol sa1401; levels 0-1; fixed; PubChem 5281078
- Mercaptopurine_drug: symbol sa1402; levels 0-1; fixed; PubChem 667490
- Ribavirin_drug: symbol sa1405; levels 0-1; fixed; PubChem 37542
- SIRT5: symbol sa1408; levels 0-1; fixed; UniProt Q9NXA8 SIRT5
- Suramin_drug: symbol sa1412; levels 0-1; fixed; PubChem 5361
- ZNF250: symbol sa1415; levels 0-1; fixed; UniProt P15622 ZNF250
- PEG10: symbol sa1418; levels 0-1; fixed; UniProt Q86TG7 PEG10
- Nsp7_cytoplasm: symbol sa1421; levels 0-1; fixed; UniProt P0DTD1 rep
- Nsp10_cytoplasm: symbol sa1422; levels 0-1; fixed; UniProt P0DTD1 rep
- Nsp9_cytoplasm: symbol sa1423; levels 0-1; fixed; UniProt P0DTD1 rep
- Nsp9_nucleus: symbol sa1424; levels 0-1; fixed; UniProt P0DTD1 rep
- Nsp14_nucleus: symbol sa1426; levels 0-1; fixed; UniProt P0C6X7 rep
- Nsp9_cytoplasm: symbol sa1428; levels 0-1; fixed; UniProt P0DTD1 rep
- Nsp10_nucleus: symbol sa1429; levels 0-1; fixed; UniProt P0DTD1 rep
- Nsp7_cytoplasm: symbol sa1430; levels 0-1; fixed; UniProt P0DTD1 rep
- PLAT: symbol sa1432; levels 0-1; fixed
- PLG: symbol sa1433; levels 0-1
- Nafamostat_drug: symbol sa1434; levels 0-1; fixed; PubChem 4413
- favipiravir_drug: symbol sa1435; levels 0-1; fixed; PubChem 492405

Logical rules
- Fibrillincomp_complex: level 1 if a7c94 = 1 and csa8 = 1 and sa1138 = 1 and sa1433 = 1; otherwise 0
   inputs: Nsp9_cytoplasm (a7c94) (activates), Fibrillin_complex_default_compartment (csa8) (activates), FBLN5 (activates), PLG (activates)
   PMID 32353859
   PMID:32353859
- Nuclear Pore comp_complex: level 1 if sa1423 = 1 and csa10 = 1; otherwise 0
   inputs: Nsp9_cytoplasm (sa1423) (activates), Nuclear Pore_complex (activates)
   PMID 32353859
   PMID:32353859
- MIBcomp_complex: level 1 if sa977 = 1 and sa1135 = 1; otherwise 0
   inputs: MIB1 (activates), DLL1 (activates)
   PMID 21985982
   PMID:21985982, 27510968
- COPS_complex_nucleus (csa41): level 1 if sa1085 = 1 and csa40 = 1; otherwise 0
   inputs: Vpr (activates), COPS_complex_nucleus (csa40) (activates)
   PMID 22190034, PMID 12237292
   PMID:22190034, 12237292
- lipidcomp_complex: level 1 if sa1225 = 1 and sa1222 = 1; otherwise 0
   inputs: SCARB1 (activates), Phosphatidyl serine_simple_molecule (activates)
   PMID 16530182, PMID 16371234, PMID 15791597, PMID 15541376, PMID 14594995
   Pubmed:16530182 Pubmed:16371234 Pubmed:15791597 Pubmed:15541376 Pubmed:14594995
- SAdComp_complex: level 1 if sa1123 = 1 and sa1146 = 1; otherwise 0
   inputs: MAT1A (activates), S-Adenosylmethionine_drug (activates)
   PMID 12631701, PMID 12060674, PMID 11301045, PMID 12660248
   PMID:12631701, 12660248, 12060674, 11301045
- Nuclear Pore_complex: level 1 if csa31 = 1 and csa30 = 1; otherwise 0
   inputs: nup2_complex (activates), nup1_complex (activates)
   PMID 32353859
   PMID:32353859
- EXOCcomp_complex: level 1 if sa1322 = 1 and sa997 = 1 and sa1333 = 1 and sa1335 = 1 and sa1356 = 1; otherwise 0
   inputs: EXOSC2 (activates), Nsp8 (activates), EXOSC3 (activates), EXOSC5 (activates), EXOSC8 (activates)
   PMID 32353859
   Pubmed:32353859
- gtf2f2comp_complex: level 1 if sa1424 = 1 and sa981 = 1; otherwise 0
   inputs: Nsp9_nucleus (activates), GTF2F2 (activates)
   PMID 32353859
   PMID:32353859
- EDN1-homo_complex_cytoplasm: level 1 if csa38 = 1 and sa1116 = 1; otherwise 0
   inputs: EDN1-homo_complex_default_compartment (activates), EDNRA (activates)
   PMID 7509919
   PMID:7509919
- mibcomp_complex: level 1 if sa1428 = 1 and sa977 = 1; otherwise 0
   inputs: Nsp9_cytoplasm (sa1428) (activates), MIB1 (activates)
   PMID 32353859
   PMID:32353859
- EDN1-homo_complex_default_compartment: level 1 if csa36 = 1; otherwise 0
   inputs: EDN1-homo_complex_nucleus (csa36) (activates)
   PMID 17678888, PMID 11603923, PMID 16741042, PMID 20837776
   PMID:17678888, 11603923, 16741042, 20837776
- znfcomp_complex: level 1 if sa1424 = 1 and sa964 = 1; otherwise 0
   inputs: Nsp9_nucleus (activates), ZNF503 (activates)
   PMID 32353859
   PMID:32353859
- Nsp7812_complex_cytoplasm (csa63): level 1 if sa997 = 1 and sa1183 = 1 and sa1184 = 1; otherwise 0
   inputs: Nsp8 (activates), Nsp7_cytoplasm (sa1183) (activates), Nsp12 (activates)
   doi: 10.1101/2020.03.16.993386 doi: 10.1101/2020.03.31.019216
- Nsp7812_complex_cytoplasm (csa64): level 1 if (sa1188 = 1 or sa1435 = 1) and csa63 = 1 and sa1189 = 1; otherwise 0
   inputs: Nsp7812_complex_cytoplasm (csa63) (activates), RdRpassembled_rna (activates), remdesivir _drug (activates), favipiravir_drug (activates)
   PMID 32405421
   DOI: 10.1126/science.abc1560
- nup1_complex: level 1 if sa1043 = 1 and sa1044 = 1 and sa1042 = 1; otherwise 0
   inputs: NUP54 (activates), NUP58 (activates), NUP62 (activates)
   PMID 12196509
   PMID:12196509
- nup2_complex: level 1 if sa1045 = 1 and sa1046 = 1; otherwise 0
   inputs: NUP214 (activates), NUP88 (activates)
   PMID 9049309
   PMID:9049309
- EDN1-homo_complex_nucleus (csa37): level 1 if sa1077 = 1 and csa36 = 1; otherwise 0
   inputs: BAG6 (activates), EDN1-homo_complex_nucleus (csa36) (activates)
   PMID 16169070
   PMID:16169070
- NEKs_complex: level 1 if sa979 = 1 and sa1067 = 1 and sa1066 = 1; otherwise 0
   inputs: NEK9 (activates), NEK7 (activates), NEK6 (activates)
   PMID 28514442, PMID 26186194, PMID 20873783, PMID 17353931, PMID 12840024, PMID 12101123
   [NEK6] PMID:28514442, 26186194, 20873783, 17353931, 12840024, 12101123 [NEK7] PMID: 12101123, 20562859, 12840024
- gtfrnapoly_complex: level 1 if sa981 = 1 and sa1058 = 1 and sa1000 = 1 and sa1055 = 1 and sa1056 = 1 and sa1057 = 1; otherwise 0
   inputs: GTF2F2 (activates), GTF2B (activates), POLR2A (activates), POLR2B (activates), POLR2E (activates), POLR2G (activates)
   PMID 26344197, PMID 16878124, PMID 8662660, PMID 17643375, PMID 3860504, PMID 11278533
   [GTF2B] PMID:26344197, 16878124, 8662660 [POLR2A] PMID:26344197, 17643375, 3860504 [POLR2B] PMID:26344197, 17643375 [POLR2E] PMID:26344197, 11278533 [POLR2G] PMID:26496610, 17643375